The Type B Influenza Virus Matrix Protein 2 (BM2-C) Family (TC 1.A.58)

Transporter Classification Database family. Class 1: Channels/Pores; subclass 1.A: α-Type Channels. Superfamily: Influenza A/B Virus M2 Protein (M2) Superfamily. 4 transport systems.

1.A.58.1.1  The Matrix protein BM2 (Pielak and Chou, 2010). The solution structure for the channel domain of 33 aas is known (PDB# 2KIK) (Wang et al. 2009). The channel transports H+ and K+ (Hyser and Estes 2015). Like M2, it is a tetrameric pore that acidifies the virion after endocytosis and it has a HxxxW motif (residues 19 - 23) in the single TMS responsible for proton selectivity and gating. This motif is within a 14 aa sequence with 35% identity and 86% similarity with M2 (1.A.19.1.1), both within the C-terminal part of the single TMS, suggesting homology. It also has a second histidine in a WxxxH motif involving the same W. The solvent-accessible His27 facilitates proton conduction of the channel by increasing the proton dissociation rates of His19 (Williams et al. 2017). The membrane environment is an important factor influencing the conformation and hydration of BM2 (Zhang et al. 2020).
  Example: BM2 influenza virus type B (P03493) [Viruses]
  Substrates: potassium(1+), hydron
  Protein: M (P03493) - Matrix protein 2 - Influenza B virus (strain B/Lee/1940) - 1 TMS - Virion membrane / Single-pass type III membrane protein
  PMIDs: 6278729, 12620792, 12852861
  Pfam: PF04772

1.A.58.1.2  Influenza Am2-Bm2 Chimeric Channel of 35 aas with 1 TMS. This hybrid sequence is RSNDSSDPLVVAASIIGILHFIAWTIGHLNQIKRG with the N-terminus derived from AM2 and the C-terminus derived from BM2 (PDB# 2LJB) (Pielak et al. 2011). The complex includes fragments of both proteins, but only the full length protein for BM2 (B4UQM4) is included in the TC entry.
  Example: Chimeric AM2-BM2 35 aa peptide of A- and B-type Influenza viruses
  Substrates: hydron
  Protein: B4UQM4 - BM2 - Influenza B virus (B/Taiwan/70061/2006) - 1 TMS - Cell membrane / Single-pass type III membrane protein

1.A.58.1.3  Influenza virus B Matrix Protein 2, BM2 protein, of 109 aas and 1 N-terminal TMS. 83% identical and 92% similar to 1.A.58.1.1.
  Example: BM2 of Influenza B virus (B/Maryland)
  Protein: ARD25213.1 - BM2 protein - Influenza B virus (B/Maryland/03/2017) - 1 TMS

1.A.58.1.4  M2 protein of 124 aas and 1 TMS.
  Example: M2 of Wuhan spiny eel influenza virus
  Substrates: hydron
  Protein: AVM87627.1 - M2 - Wuhan spiny eel influenza virus - 1 TMS